endopeptidase Clp
EC 3.4.21.92
Class: Hydrolases > Acting on peptide bonds (peptidases) > Serine endopeptidases
Also called: endopeptidase Ti; caseinolytic protease; protease Ti; ATP-dependent Clp protease; ClpP; Clp protease

## Reaction
- Hydrolysis of proteins to small peptides in the presence of ATP and Mg2+. alpha-Casein is the usual test substrate. In the absence of ATP, only oligopeptides shorter than five residues are hydrolysed (such as succinyl-Leu-Tyr!NHMec
- and Leu-Tyr-Leu!Tyr-Trp, in which cleavage of the -Tyr!Leu- and -Tyr!Trp bonds also occurs)

## Comment
- An enzyme from bacteria that contains subunits of two types, ClpP, with peptidase activity, and ClpA, with ATPase activity. The ClpAP complex, which displays ATP-dependent endopeptidase activity, has the composition (ClpP14ClpA6)2 [4]. ClpP is the type example of peptidase family S14

## Orthologs
- ATP-dependent Clp protease, protease subunit (clpP, CLPP, K01358): human CLPP; Arabidopsis CLPP5, CLPP6, CLP2, CLPR1, CLPP3, CLPR4, NCLPP7, CLPP4, clpP; E. coli clpP

## History
- EC 3.4.21.92 created 1996

## References
- Gottesman S et al. The ATP-dependent Clp protease of Escherichia coli. Sequence of clpA and identification of a Clp-specific substrate. J Biol Chem 265:7886-93 (1990) PMID:2186030
- Maurizi MR et al. Sequence and structure of Clp P, the proteolytic component of the ATP-dependent Clp protease of Escherichia coli. J Biol Chem 265:12536-45 (1990) PMID:2197275
- Maurizi MR et al. Endopeptidase Clp: ATP-dependent Clp protease from Escherichia coli. Methods Enzymol 244:314-31 (1994) PMID:7845217
- Kessel M et al. Homology in structural organization between E. coli ClpAP protease and the eukaryotic 26 S proteasome. J Mol Biol 250:587-94 (1995) PMID:7623377
